CTP biosynthesis via de novo pathway in Caulobacter vibrioides (strain ATCC 19089 / CIP 103742 / CB 15) (Caulobacter crescentus)

Class: Pyrimidine metabolism

Sub-pathway: UDP from UMP (UMPK route)
Step 1 of 1: Uridylate kinase, gene pyrH (CC_1921), UniProt Q9A705, EC 2.7.4.22
  UMP + ATP = UDP + ADP [RHEA:24400]
  Regulation: Inhibited by UTP.
  Location: Cytoplasm
  Evidence for the pathway: by sequence model

Sub-pathway: CTP from UDP
Step 2 of 2: CTP synthase, gene pyrG (CC_1720), UniProt Q9A7K3, EC 6.3.4.2
  UTP + L-glutamine + ATP + H2O = CTP + L-glutamate + ADP + phosphate + 2 H(+) [RHEA:26426]
  L-glutamine + H2O = L-glutamate + NH4(+) [RHEA:15889]
  UTP + NH4(+) + ATP = CTP + ADP + phosphate + 2 H(+) [RHEA:16597]
  Regulation: Allosterically activated by GTP, when glutamine is the substrate; GTP has no effect on the reaction when ammonia is the substrate. The allosteric effector GTP functions by stabilizing the protein conformation that binds the tetrahedral intermediate(s) formed during glutamine hydrolysis. Inhibited by the product CTP, via allosteric rather than competitive inhibition.
  Evidence for the pathway: by sequence model
